Reaction: Androst-5-ene-3beta,17alpha-diol + NADP(+) = 3beta-hydroxyandrost-5-en-17-one + NADPH
Not balanced or not checked.
Compounds:
- Androst-5-ene-3beta,17alpha-diol (MNXM164561; sabiorkM:28332)
- NADP(+) (MNXM5; chebi:58349), C21H25N7O17P3, charge -3, SMILES NC(=O)C1=CC=C[N+]([C@@H]2O[C@H](COP(=O)([O-])OP(=O)([O-])OC[C@H]3O[C@@H](N4C=NC5=C4N=CN=C5N)[C@H](OP(=O)([O-])[O-])[C@@H]3O)[C@@H](O)[C@H]2O)=C1
- 3beta-hydroxyandrost-5-en-17-one (MNXM731293; chebi:28689), C19H28O2, charge 0, SMILES C[C@]12CC[C@H](O)CC1=CC[C@@H]1[C@@H]2CC[C@]2(C)C(=O)CC[C@@H]12
- NADPH (MNXM738702; chebi:57783), C21H26N7O17P3, charge -4, SMILES NC(=O)C1=CN([C@@H]2O[C@H](COP(=O)([O-])OP(=O)([O-])OC[C@H]3O[C@@H](N4C=NC5=C4N=CN=C5N)[C@H](OP(=O)([O-])[O-])[C@@H]3O)[C@@H](O)[C@H]2O)C=CC1

The same reaction in each source database:
- SABIO-RK: NADP+ + Androst-5-ene-3beta,17alpha-diol = H+ + NADPH + Androst-5-ene-3beta-ol-17-one
- SABIO-RK: H+ + NADPH + 3beta-Hydroxyandrost-5-en-17-one = NADP+ + Androst-5-ene-3beta,17alpha-diol

Names: 3(or 17)alpha-hydroxysteroid dehydrogenase
EC numbers: 1.1.1.209 (3(or 17)alpha-hydroxysteroid dehydrogenase)
Source identifiers: SABIO-RK 13070, SABIO-RK 13076
MetaNetX MNXR131724
